Regulon: KojR regulon
Species: Chloroflexus sp. Y-400-fl
Database: RegPrecise 3
Biological process: Kojibiose utilization
Effector: Kojibiose
Regulator family: LacI
Regulator locus tag: Chy400_2182
Regulog: KojR - Chloroflexia
Regulator type: Transcription factor
Regulation mode: repressor
Size: 6 genes in 1 operons
Method: comparative genomics reconstruction; positions are relative to the first gene's start codon

Regulated operons:
- kojR-kojE-kojF-kojG-kojP-pgmB. Sites: CCAGGCGAACGTTCGCTTTT at -84 (score 6.5); AAAAGCGAACGTTCGCCTAG at -30 (score 6.5). Genes: kojR (Chy400_2182): Predicted transcriptional regulator for kojibiose utilization, LacI family; kojE (Chy400_2181): Kojibiose ABC transporter, substrate-binding protein; kojF (Chy400_2180): Kojibiose ABC transporter, permease protein 1; kojG (Chy400_2179): Kojibiose ABC transporter, permease protein 2; kojP (Chy400_2178): Kojibiose phosphorylase (EC 2.4.1.230); pgmB (Chy400_2177): Beta-phosphoglucomutase (EC 5.4.2.6).
